GTF3C5 (general transcription factor IIIC, polypeptide 5, 63kDa)
Signalling relations curated in SPIKE. Organism: Homo sapiens.

- Member of: TFIIIC (complex)
- Interacts with: CIAO1 (Y2H) [PMID 17145710]